SynGO synapse annotation of Lamb2
GO-CAM causal activity model. Organism: Mus musculus.
Rationale: Double labeling for 2 and 5 confirmed that these two chains are codistributed throughout synaptic BL (Fig. 3 l). "We assessed the distribution of laminins in synaptic regions by using confocal microscopy to examine sections double labeled with chain-specific antibodies to laminins plus rhodamine-α-bungarotoxin, which binds to AChRs at the crests of junctional folds" 11/12/2017 Pim - The techniques used are insufficient to resolve the SC. However, laminins are well established components of the extracellular matrix. Colocalization with nAChRs in the NMJ can be safely inferred to represent SC localization. This is supported by author intent: "Together, these observations reveal that each of the four BLs that abut synaptic sites bears a distinct complement of laminin chains: .... α2, α4, α5, β2, and γ1 in the primary cleft (laminins 4, 9, and 11);". Experimental description: "Mice deficient in laminin β2 and littermate controls were generated and genotyped as described by Noakes et al. (1995a)."
Gene products: Lamb2

Annotated activities:
1. activity of Lamb2 [PMID 9396756]
   occurs in: synaptic cleft (part of neuromuscular junction) [PMID 9396756]